Drug: Bopindolol (INN)
KEGG drug D07537
Also called: Sandonorm (TN)

## Properties
  Formula: C23H28N2O3
  Exact mass: 380.2100
  Mol weight: 380.48

## Efficacy
  Antihypertensive, beta-Adrenergic receptor antagonist

## Targets
  ADRB

## Pathways of the targets
  Calcium signaling pathway (hsa04020)
  Neuroactive ligand-receptor interaction (hsa04080)
  Adrenergic signaling in cardiomyocytes (hsa04261)

## Metabolism
  Enzyme: CYP2D6

## Class
  Cardiovascular agent
  DG01466  Adrenergic receptor antagonist
  DG01464  beta-Adrenergic receptor antagonist (Beta blocker)
  Metabolizing enzyme substrate
  DG01644  CYP2D6 substrate

## Classification
  Anatomical Therapeutic Chemical (ATC) classification > C CARDIOVASCULAR SYSTEM > C07 BETA BLOCKING AGENTS > C07A BETA BLOCKING AGENTS > C07AA Beta blocking agents, non-selective > C07AA17 Bopindolol
  Drug groups > Cardiovascular agent > DG01466  Adrenergic receptor antagonist > DG01464  beta-Adrenergic receptor antagonist (Beta blocker) > DG00310  Bopindolol
  Drug groups > Metabolizing enzyme substrate > DG01644  CYP2D6 substrate > DG00310  Bopindolol
  Target-based classification of drugs > G Protein-coupled receptors > Rhodopsin family > Adrenaline > ADRB
  Drug metabolizing enzymes and transporters [br08309.html] > Drug metabolizing enzymes

## Comment
  Propranolol derivative
  Active form of prodrug: 18-502
  ATC code: C07AA17
  Chemical structure group: DG00310

## Cross-references
  CAS: 62658-63-3
  PubChem: 51091860
  ChEBI: 76749
  LigandBox: D07537
  J-GLOBAL: J245.015A
